MNXR120753: (phenol)carboxyphthiodiolenone synthase

Reaction: 3 malonyl-CoA (MNXM1106093) + 2 (S)-methylmalonyl-CoA (MNXM1107904) + O-(S-17-(4-hydroxyphenyl)-heptadecanoylpantetheine-4'-phosphoryl)serine residue (MNXM163527) + 10 H(+) (MNXM1) + 5 NADPH (MNXM738702) = 5 CO2 (MNXM13) + O-(S-C35-(phenol)carboxyphthiodiolenoneylpantetheine-4'-phosphoryl)-L-serine residue (MNXM164642) + 5 NADP(+) (MNXM5) + 5 CoA (MNXM727276) + 2 H2O (WATER)
Mass and charge balanced.
Compounds:
- malonyl-CoA (MNXM1106093; chebi:57384), C24H33N7O19P3S, charge -5, SMILES CC(C)(COP(=O)([O-])OP(=O)([O-])OC[C@H]1O[C@@H](N2C=NC3=C2N=CN=C3N)[C@H](O)[C@@H]1OP(=O)([O-])[O-])[C@@H](O)C(=O)NCCC(=O)NCCSC(=O)CC(=O)[O-]
- (S)-methylmalonyl-CoA (MNXM1107904; chebi:57327), C25H35N7O19P3S, charge -5, SMILES C[C@@H](C(=O)[O-])C(=O)SCCNC(=O)CCNC(=O)[C@H](O)C(C)(C)COP(=O)([O-])OP(=O)([O-])OC[C@H]1O[C@@H](N2C=NC3=C2N=CN=C3N)[C@H](O)[C@@H]1OP(=O)([O-])[O-]
- O-(S-17-(4-hydroxyphenyl)-heptadecanoylpantetheine-4'-phosphoryl)serine residue (MNXM163527; chebi:133300), C37H61N3O10PS*2, charge -1, SMILES [*]N[C@@H](COP(=O)([O-])OCC(C)(C)[C@@H](O)C(=O)NCCC(=O)NCCSC(=O)CCCCCCCCCCCCCCCCC1=CC=C(O)C=C1)C([*])=O
- H(+) (MNXM1; mnx:PROTON), H, charge 1, SMILES [H+]
- NADPH (MNXM738702; chebi:57783), C21H26N7O17P3, charge -4, SMILES NC(=O)C1=CN([C@@H]2O[C@H](COP(=O)([O-])OP(=O)([O-])OC[C@H]3O[C@@H](N4C=NC5=C4N=CN=C5N)[C@H](OP(=O)([O-])[O-])[C@@H]3O)[C@@H](O)[C@H]2O)C=CC1
- CO2 (MNXM13; chebi:16526), CO2, charge 0, SMILES O=C=O
- O-(S-C35-(phenol)carboxyphthiodiolenoneylpantetheine-4'-phosphoryl)-L-serine residue (MNXM164642; chebi:142259), C49H81N3O13PS*2, charge -1, SMILES [*]N[C@@H](COP(=O)([O-])OCC(C)(C)[C@@H](O)C(=O)NCCC(=O)NCCSC(=O)C(C)C(=O)/C(C)=C/CCC[C@@H](O)C[C@H](O)CCCCCCCCCCCCCCCCC1=CC=C(O)C=C1)C([*])=O
- NADP(+) (MNXM5; chebi:58349), C21H25N7O17P3, charge -3, SMILES NC(=O)C1=CC=C[N+]([C@@H]2O[C@H](COP(=O)([O-])OP(=O)([O-])OC[C@H]3O[C@@H](N4C=NC5=C4N=CN=C5N)[C@H](OP(=O)([O-])[O-])[C@@H]3O)[C@@H](O)[C@H]2O)=C1
- CoA (MNXM727276; chebi:57287), C21H32N7O16P3S, charge -4, SMILES CC(C)(COP(=O)([O-])OP(=O)([O-])OC[C@H]1O[C@@H](N2C=NC3=C2N=CN=C3N)[C@H](O)[C@@H]1OP(=O)([O-])[O-])[C@@H](O)C(=O)NCCC(=O)NCCS
- H2O (WATER; mnx:WATER), H2O, charge 0, SMILES [H]O[H]
EC numbers: 2.3.1.292 ((phenol)carboxyphthiodiolenone synthase)

The same reaction in each source database:
- MetaCyc RXN-17215: a 17-(4-hydroxyphenyl)heptadecanoyl-[(phenol)carboxyphthiodiolenone synthase] + 3 malonyl-CoA + 2 (S)-methylmalonyl-CoA + 5 NADPH + 10 H+ => a C35-phenolcarboxyphthiodiolenone-[(phenol)carboxyphthiodiolenone synthase] + 5 CO2 + 5 coenzyme A + 5 NADP+ + 2 H2O
